Curated chemical-gene interactions, Comparative Toxicogenomics Database
Organism: Cochliomyia hominivorax

Interactions in context:
- CYP6G1 affects the susceptibility to the compound (PMID 21143848)

Compound: Dichlorvos (MeSH D004006)
